Pathway figure: IPA representation of the canonical pathway for leukocyte extravasation signalling in cluster 4, 24 hours post-infestation with P
Paper: Transcriptomic analysis of the temporal host response to skin infestation with the ectoparasitic mite Psoroptes ovis. Stewart TG Burgess, et al. BMC Genomics. 2010;11:624-624. PMC3091762, Figure 7
Automatic matches of the figure's words to Homo sapiens gene names (unchecked): RHO, CA1, TEC, CRK

Caption: IPA representation of the canonical pathway for leukocyte extravasation signalling in cluster 4, 24 hours post-infestation with P. ovis. Individual nodes represent protein functions with relationships represented by edges. Nodes coloured by gene expression, red indicating up-regulation and white indicating gene/factor not differentially expressed but with defined relationship to other genes in network. Arrows indicate directional relationships
